Organism: Homo sapiens

Regulation collected from pathway and interaction resources:
1. ATM (Serine-protein kinase ATM) acts on [this gene product] [SPIKE; PMID 17525332]
2. FOXP3 (Forkhead box protein P3) regulates transcription of [this gene product] [HTRIdb; PMID 20554955]

Intercellular roles and location: intracellular

Target: ZC3H13
Identifier: Q5T200
Protein name: Zinc finger CCCH domain-containing protein 13